# TAAR5
Organism: Homo sapiens
Protein name: Trace amine-associated receptor 5

Ligands in cell-cell communication lists:
- (-)-Morphine: listed by MetaLinksDB; metabolite binding; score 464
- 2-Arachidonyl Glycerol ether: listed by MetaLinksDB; metabolite binding; score 205
- Acetaldehyde: listed by MetaLinksDB; metabolite binding; score 322
- Adenosine: listed by MetaLinksDB; metabolite binding; score 237
- Alfentanil: listed by MetaLinksDB; metabolite binding; score 273
- Amitriptyline: listed by MetaLinksDB; metabolite binding; score 286
- Amoxapine: listed by MetaLinksDB; metabolite binding; score 214
- Amphetamine: listed by MetaLinksDB; metabolite binding; score 344
- Anandamide: listed by MetaLinksDB; metabolite binding; score 211
- Carvedilol: listed by MetaLinksDB; metabolite binding; score 274
- Chlorpromazine: listed by MetaLinksDB; metabolite binding; score 267
- Ciprofloxacin: listed by MetaLinksDB; metabolite binding; score 282
- Clenbuterol: listed by MetaLinksDB; metabolite binding; score 276
- Cyclohexylamine: listed by MetaLinksDB; metabolite binding; score 400
- D-Mannose: listed by MetaLinksDB; metabolite binding; score 322
- Desipramine: listed by MetaLinksDB; metabolite binding; score 280
- Dopamine: listed by MetaLinksDB; metabolite binding; score 329
- Glycine: listed by MetaLinksDB; metabolite binding; score 283
- Histamine: listed by MetaLinksDB; metabolite binding; score 374; metabolite activation
- Norepinephrine: listed by MetaLinksDB; metabolite binding; score 249
- Nortriptyline: listed by MetaLinksDB; metabolite binding; score 286
- Oxymetazoline: listed by MetaLinksDB; metabolite binding; score 270
- PA(16:0/16:0): listed by MetaLinksDB; metabolite binding; score 322
- PE(16:0/16:0): listed by MetaLinksDB; metabolite binding; score 322
- Palmitic acid: listed by MetaLinksDB; metabolite binding; score 467; metabolite activation
- Polyoxyethylene 40 monostearate: listed by MetaLinksDB; metabolite binding; score 287
- Prazosin: listed by MetaLinksDB; metabolite binding; score 366
- Prostaglandin E1: listed by MetaLinksDB; metabolite binding; score 271
- Prostaglandin E2: listed by MetaLinksDB; metabolite binding; score 309
- Retinal: listed by MetaLinksDB; metabolite binding; score 322
- Serotonin: listed by MetaLinksDB; metabolite binding; score 310
- Tamsulosin: listed by MetaLinksDB; metabolite binding; score 325
- Thioproperazine: listed by MetaLinksDB; metabolite binding; score 275
- Thymidine: listed by MetaLinksDB; metabolite binding; score 205
- Trazodone: listed by MetaLinksDB; metabolite binding; score 209
- Trehalose: listed by MetaLinksDB; metabolite binding; score 322
- Valsartan: listed by MetaLinksDB; metabolite binding; score 417; metabolite activation
- beta-Ionone: listed by MetaLinksDB; metabolite binding; score 322